Regulon: YxeR regulon
Species: Lactobacillus rhamnosus GG
Database: RegPrecise 3
Biological process: Antibiotic resistance
Regulator family: TetR
Regulator locus tag: LGG_00488
Regulog: YxeR - Lactobacillaceae
Regulator type: Transcription factor
Regulation mode: repressor
Size: 3 genes in 1 operons
Method: comparative genomics reconstruction; positions are relative to the first gene's start codon

Regulated operons:
- yxeR-yxeA-yxeB. Sites: AAGTTGACACCGTGTCACTAT at -122 (score 4.2); ACGGTGACACGGTGTCACCAT at -78 (score 3.4). Genes: yxeR (LGG_00488): Predicted antibiotic resistance transcriptional reguator, TetR family; yxeA (LGG_00489): Predicted antimicrobial peptide transporter, permease protein; yxeB (LGG_00490): Predicted antimicrobial peptide transporter, ATP-binding protein.
